Butylated Hydroxyanisole
Mus musculus, Comparative Toxicogenomics Database, MeSH D002083

Butylated Hydroxyanisole results in increased expression of mRNA:
- Ca13, Ccnb1, Dmp1, Fosl1, Hells, Il1rl1, Jun, Phex, Pik3r5, Prl2c3, Rad51ap1, Slc2a1, Vegfa (PMID 19000923)
- Aldh1a1, Aldh1a7, Aldh1b1, Aldh3a1, Aldh4a1, Aldh7a1, Aldh8a1 (PMID 17998271)
- Gsta4, Gstm1, Gstm2, Gstm3, Gstm4, Gsto1, Mgst3 (PMID 18723825)
- Abcc2, Abcc3, Abcc4, Abcc5, Abcc6 (PMID 15833929)
- Ahr, Cyp2b10, Cyp4a14, Nr1i2, Nr1i3 (PMID 17627975)
- Gclc, Gsta1, Gsta2 (PMID 16426233)
- Cyp1a1, Cyp1a2 (PMID 25174530)
- Hmox1, Sult1e1 (PMID 25922074)
- Nqo1, Slco2b1 (PMID 15919853)
- Ugt1a1, Ugt1a6a (PMID 19144771)
- Ces1g (PMID 22429928)

Butylated Hydroxyanisole results in increased expression of protein:
- Gsta1, Gsta2, Gsta3, Gsta4, Gstm1, Gstm5, Nqo1 (PMID 11309284)
- Gstm2, Gstm3, Gstm4, Gstm6 (PMID 11991805)
- Abcc2, Gclc (PMID 16426233)
- Gstp1 (PMID 11895860)
- Hmox1 (PMID 29086419)
- Srxn1 (PMID 27358234)
- Tfeb (PMID 38657941)

Butylated Hydroxyanisole results in decreased expression of mRNA:
- Aldh1a2, Hoxa1, Hoxb9, Lfng, Lhx1, Meox1, Mixl1, Sp5, T, Tbx6 (PMID 28927898)
- Ces1e, Ces3a (PMID 22429928)
- Ces2e (PMID 26179144)
- Slco1a1 (PMID 15919853)
- Ugt2b1 (PMID 19144771)

Butylated Hydroxyanisole results in decreased expression of protein:
- Fth1, Gpx4, Slc3a2, Slc7a11 (PMID 38657941)
- Ces1d, Ces2c (PMID 26179144)
- Ephx2 (PMID 3621371)

Butylated Hydroxyanisole results in increased activity of protein:
- Ephx1, Ephx2 (PMID 3621371)
- Gstm1, Gstp1 (PMID 11895860)
- Nqo1 (PMID 10092053)

Butylated Hydroxyanisole affects the expression of mRNA:
- Cdx1 (PMID 28927898)

Butylated Hydroxyanisole affects the activity of protein:
- Nfe2l2 (PMID 11309284)

Butylated Hydroxyanisole results in decreased susceptibility to protein:
- Tnf (PMID 10588948)

Interactions in context:
- [Butylated Hydroxyanisole results in increased activity of NFE2L2 protein] which results in increased expression of ABCC2 mRNA (PMID 15833929)
- [Butylated Hydroxyanisole results in increased activity of NFE2L2 protein] which results in increased expression of ABCC3 mRNA (PMID 15833929)
- [Butylated Hydroxyanisole results in increased activity of NFE2L2 protein] which results in increased expression of ABCC4 mRNA (PMID 15833929)
- [Butylated Hydroxyanisole results in increased activity of NFE2L2 protein] which results in increased expression of ABCC5 mRNA (PMID 15833929)
- [Butylated Hydroxyanisole results in increased activity of NFE2L2 protein] which results in increased expression of ABCC6 mRNA (PMID 15833929)
- Butylated Hydroxyanisole inhibits the reaction [Reactive Oxygen Species results in decreased expression of ATP6V1A protein] (PMID 12470298)
- Butylated Hydroxyanisole inhibits the reaction [LHB protein results in increased abundance of CEBPB mRNA] (PMID 21220312)
- Butylated Hydroxyanisole inhibits the reaction [Reactive Oxygen Species results in decreased expression of COX2 protein] (PMID 12470298)
- CTNNB1 gene mutant form inhibits the reaction [Butylated Hydroxyanisole results in increased expression of CYP1A1 mRNA] (PMID 25174530)
- CTNNB1 gene mutant form inhibits the reaction [Butylated Hydroxyanisole results in increased expression of CYP1A2 mRNA] (PMID 25174530)
- Butylated Hydroxyanisole inhibits the reaction [MAPK14 protein inhibits the reaction [Diethylnitrosamine results in increased expression of DDIT3 mRNA]] (PMID 18691550)
- DUSP1 protein affects the reaction [Butylated Hydroxyanisole affects the reaction [Dextran Sulfate affects the expression of IL6 protein]] (PMID 30844440)
- DUSP1 protein affects the reaction [Butylated Hydroxyanisole affects the reaction [Dextran Sulfate affects the expression of TNF protein]] (PMID 30844440)
- DUSP1 protein affects the reaction [Butylated Hydroxyanisole inhibits the reaction [Dextran Sulfate results in increased expression of PTGS2 protein]] (PMID 30844440)
- DUSP1 protein affects the susceptibility to Butylated Hydroxyanisole (PMID 30844440)
- Butylated Hydroxyanisole inhibits the reaction [LHB protein results in increased phosphorylation of and results in increased activity of EGFR protein] (PMID 21220312)
- NFE2L2 protein affects the reaction [Butylated Hydroxyanisole results in increased activity of GSTM1 protein] (PMID 11895860)
- NFE2L2 protein affects the reaction [Butylated Hydroxyanisole results in increased activity of GSTP1 protein] (PMID 11895860)
- NFE2L2 protein affects the reaction [Butylated Hydroxyanisole results in increased expression of GSTP1 protein] (PMID 11895860)
- Butylated Hydroxyanisole inhibits the reaction [LHB protein results in increased abundance of HAS2 mRNA] (PMID 21220312)
- Butylated Hydroxyanisole results in decreased expression of and results in decreased secretion of IFNG protein (PMID 22250088)
- Butylated Hydroxyanisole inhibits the reaction [IKBKB protein inhibits the reaction [Diethylnitrosamine results in increased activity of MAPK8 protein]] (PMID 18691550)
- Butylated Hydroxyanisole inhibits the reaction [IKBKB protein inhibits the reaction [Diethylnitrosamine results in increased expression of IL1A protein]] (PMID 18691550)
- Butylated Hydroxyanisole inhibits the reaction [IKBKB protein inhibits the reaction [Diethylnitrosamine results in increased expression of IL6 protein]] (PMID 18691550)
- Butylated Hydroxyanisole inhibits the reaction [MAPK14 protein inhibits the reaction [Diethylnitrosamine results in increased expression of IL1A protein]] (PMID 18691550)
- Butylated Hydroxyanisole inhibits the reaction [Lipopolysaccharides results in increased expression of IL1B mRNA] (PMID 8186192)
- Butylated Hydroxyanisole affects the reaction [Dextran Sulfate affects the expression of IL6 protein] (PMID 30844440)
- Butylated Hydroxyanisole inhibits the reaction [Lipopolysaccharides results in increased expression of IL6 mRNA] (PMID 8186192)
- Butylated Hydroxyanisole inhibits the reaction [MAPK14 protein inhibits the reaction [Diethylnitrosamine results in increased expression of IL6 protein]] (PMID 18691550)
- NFE2L2 protein affects the reaction [Butylated Hydroxyanisole affects the reaction [Dextran Sulfate affects the expression of IL6 protein]] (PMID 30844440)
- Butylated Hydroxyanisole inhibits the reaction [LHB protein results in increased abundance of PGR mRNA] (PMID 21220312)
- Butylated Hydroxyanisole inhibits the reaction [LHB protein results in increased abundance of PTGS2 mRNA] (PMID 21220312)
- Butylated Hydroxyanisole inhibits the reaction [LHB protein results in increased abundance of TNFAIP6 mRNA] (PMID 21220312)
- Butylated Hydroxyanisole inhibits the reaction [LHB protein results in increased phosphorylation of and results in increased activity of MAPK1 protein] (PMID 21220312)
- Butylated Hydroxyanisole inhibits the reaction [LHB protein results in increased phosphorylation of and results in increased activity of MAPK3 protein] (PMID 21220312)
- Butylated Hydroxyanisole inhibits the reaction [MAPK14 protein inhibits the reaction [Diethylnitrosamine results in increased activity of MAPK8 protein]] (PMID 18691550)
- Butylated Hydroxyanisole inhibits the reaction [Diethylnitrosamine results in increased activity of MAPK8 protein] (PMID 15989949)
- Butylated Hydroxyanisole inhibits the reaction [Methylnitrosourea results in increased activity of MAPK8 protein] (PMID 18593901)
- Butylated Hydroxyanisole binds to and results in increased activity of NFE2L2 protein (PMID 15919853)
- NFE2L2 protein affects the reaction [Butylated Hydroxyanisole affects the reaction [Dextran Sulfate affects the expression of TNF protein]] (PMID 30844440)
- NFE2L2 protein affects the reaction [Butylated Hydroxyanisole inhibits the reaction [Dextran Sulfate results in increased expression of PTGS2 protein]] (PMID 30844440)
- NFE2L2 protein affects the susceptibility to Butylated Hydroxyanisole (PMID 30844440)
- Butylated Hydroxyanisole inhibits the reaction [Reactive Oxygen Species results in decreased expression of PSMC6 mRNA] (PMID 12470298)
- Butylated Hydroxyanisole inhibits the reaction [Dextran Sulfate results in increased expression of PTGS2 protein] (PMID 30844440)
- Butylated Hydroxyanisole affects the reaction [Dextran Sulfate affects the expression of TNF protein] (PMID 30844440)
- Butylated Hydroxyanisole inhibits the reaction [Lipopolysaccharides results in increased expression of TNF mRNA] (PMID 8186192)
- Butylated Hydroxyanisole inhibits the reaction [TNF protein results in increased abundance of Arachidonic Acid] (PMID 10588948)
- TNFRSF1A protein affects the reaction [Butylated Hydroxyanisole inhibits the reaction [TNF protein results in increased abundance of Arachidonic Acid]] (PMID 10588948)
- Butylated Hydroxyanisole inhibits the reaction [Methylnitrosourea results in increased phosphorylation of TRP53 protein] (PMID 18593901)

Effects on cell and tissue processes:
- Butylated Hydroxyanisole results in increased DNA catabolic process, endonucleolytic, in Colon (PMID 12160896)
- Butylated Hydroxyanisole results in increased DNA catabolic process, endonucleolytic, in Stomach (PMID 12160896)
- Butylated Hydroxyanisole results in decreased embryonic morphogenesis, in Embryonic Stem Cells, Cells, Cultured (PMID 28927898)
- Butylated Hydroxyanisole results in increased iron import into cell, in Brain, Endothelial Cells, Cell Line, Tumor (PMID 38657941)
- ferrostatin-1 inhibits the reaction [Butylated Hydroxyanisole results in increased iron import into cell], in Brain, Endothelial Cells, Cell Line, Tumor (PMID 38657941)
- TFEB protein promotes the reaction [Butylated Hydroxyanisole results in increased iron import into cell], in Brain, Endothelial Cells, Cell Line, Tumor (PMID 38657941)
- Butylated Hydroxyanisole results in increased negative regulation of cell migration, in Brain, Endothelial Cells, Cell Line, Tumor (PMID 38657941)
- Butylated Hydroxyanisole results in increased negative regulation of cell population proliferation, in Brain, Endothelial Cells, Cell Line, Tumor (PMID 38657941)
- Butylated Hydroxyanisole affects negative regulation of type II interferon production, in Spleen, T-Lymphocytes, Cells, Cultured (PMID 22250088)
- Butylated Hydroxyanisole results in increased positive regulation of cell death, in Brain, Endothelial Cells, Cell Line, Tumor (PMID 38657941)
- ferrostatin-1 inhibits the reaction [Butylated Hydroxyanisole results in increased positive regulation of cell death], in Brain, Endothelial Cells, Cell Line, Tumor (PMID 38657941)
- Butylated Hydroxyanisole results in increased positive regulation of ferroptosis, in Brain, Endothelial Cells, Cell Line, Tumor (PMID 38657941)
- TFEB protein promotes the reaction [Butylated Hydroxyanisole results in increased positive regulation of ferroptosis], in Brain, Endothelial Cells, Cell Line, Tumor (PMID 38657941)
- Butylated Hydroxyanisole results in increased positive regulation of lipid catabolic process, in Brain, Endothelial Cells, Cell Line, Tumor (PMID 38657941)
- ferrostatin-1 inhibits the reaction [Butylated Hydroxyanisole results in increased positive regulation of lipid catabolic process], in Brain, Endothelial Cells, Cell Line, Tumor (PMID 38657941)
- TFEB protein promotes the reaction [Butylated Hydroxyanisole results in increased positive regulation of lipid catabolic process], in Brain, Endothelial Cells, Cell Line, Tumor (PMID 38657941)
- Butylated Hydroxyanisole results in increased positive regulation of necrotic cell death, in Brain, Endothelial Cells, Cell Line, Tumor (PMID 38657941)
- Butylated Hydroxyanisole results in increased positive regulation of reactive oxygen species biosynthetic process, in Brain, Endothelial Cells, Cell Line, Tumor (PMID 38657941)
- Butylated Hydroxyanisole inhibits the reaction [TNF protein results in increased programmed necrotic cell death], in NIH 3T3 Cells (PMID 23261677)
- Butylated Hydroxyanisole affects regulation of lysosomal protein catabolic process, in Brain, Endothelial Cells, Cell Line, Tumor (PMID 38657941)
